Polypeptide chain elongation in Yersinia pseudotuberculosis serotype O:1b (strain IP 31758)

Class: Protein biosynthesis

Member: Elongation factor P, gene efp (YpsIP31758_3672), UniProt A7FMZ8
  Location: Cytoplasm
  Function: Involved in peptide bond synthesis. Alleviates ribosome stalling that occurs when 3 or more consecutive Pro residues or the sequence PPG is present in a protein, possibly by augmenting the peptidyl transferase activity of the ribosome. Modification of Lys-34 is required for alleviation.
  Evidence for the pathway: by sequence model
Member: Elongation factor protein EfpL, gene efpL (YpsIP31758_2698), UniProt A7FK85
  Location: Cytoplasm
  Function: Involved in peptide bond synthesis. Alleviates ribosome stalling at di-proline-containing sequences; in rare cases stalled nascent peptides lacking di-Pro can also be rescued.
  Evidence for the pathway: by sequence model
